# Complement cascade
KEGG network variation map nt06513, Homo sapiens
Category: Pathway view; Immune system

Members:
  Classical pathway of complement cascade, C4/C2 to C3 convertase formation (N01487): [C4,C2] -- ((C1QA,C1QB,C1QC)+C1R+C1S) -> [C4b,C2a] -> (C4b+C2a)
  SARS-CoV-2 S to classical pathway of complement cascade (N01314): S -> (IgG,IgM) -> ((C1QA,C1QB,C1QC)+C1R+C1S))
  KSHV Kaposin to alternative pathway of complement cascade (N00213): KCP -| C4b
  Lectin pathway of complement cascade, C4/C2 to C3 convertase formation (N01491): [C4,C2] -- ((MBL2,COLEC10/11,FCN)+MASP1/2) -> [C4b,C2a] -> (C4b+C2a)
  SARS-CoV-2 S to lectin pathway of complement cascade (N01312): S -> (MBL2+MASP1/2)
  Classical/Lectin pathway of complement cascade, C5 convertase formation (N01489): C3 -- (C4b+C2a) -> C3b -> (C4b+C2a+C3b)
  HSV gC to alternative pathway of complement cascade (N00589): GC -| C3b
  Alternative pathway of complement cascade, C3 convertase formation (N01493): C3 -> C3H2O -> (C3H2O+CFB) -- CFD -> (C3H2O+Bb)
  Alternative pathway of complement cascade, C3/5 convertase formation (N01494): C3 -- ((C3H2O+Bb),(C3b+Bb)) -> C3b -> (C3b+CFB) -- CFD -> (C3b+Bb) -> ((C3b+Bb)+CFP) -> ((C3b+Bb+C3b)+CFP)
  Common pathway of complement cascade, MAC formation (N01490): C5 -- ((C4b+C2a+C3b),(C3b+Bb+C3b)) -> C5b -> (C5b+C6+C7+C8+C9)
  Regulation of complement cascade, MAC inhibition (N01505): (CD59,CLU,VTN) -| (C5b+C6+C7+C8+C9)
  Classical/Lectin pathway of complement cascade, C4b breakdown (N01495): (C4b+C2a) -- C4BP -> C4b -- (CFI+C4BP) -> (C4c,C4d)
  KSHV Kaposin to classical/Lectin pathway of complement cascade, C4b breakdown (N01527): C4b -- (CFI+KCP) -> C4d
  Alternative pathway of complement cascade, C3b breakdown (N01496): (C3b+Bb) -- (CFH,(CD55+CR1)) -> C3b -- (CFI+(CFH,CR1,CD46)) -> iC3b -- (CFI+CR1) -> C3dg -- Plasmin -> C3d
  KSHV Kaposin to alternative pathway of complement cascade, C3b breakdown (N01528): C3b -- (CFI+KCP) -> iC3b -- (CFI+KCP) -> C3dg
  Regulation of complement cascade, CFHR (N01504): CFHR -| CFH
  Regulation of fibrinolytic system, C1INH (N01520): SERPING1 -| (F11a,F12a,Kallikrein,Plasmin,PLAU,C1R,C1S,MASP1/2)

Diseases:
  Classic complement pathway component defects (H00102)
  Mannose-binding lectin pathway component defects (H00105)
  Alternative complement pathway component defects (H00104)
  Late complement pathway defects (H00103)
  Complement regulatory protein defects (H00106)

Cross-references:
  PATH: hsa04610
